Caption: Proposed mechanism by which activation of BDNF receptor TrkB using 7,8-dihydroxyflavone (7,8-DHF), a small-molecule TrkB agonist, improves brain plasticity and mental health following traumatic brain injury (TBI). 7,8-DHF is a member of the flavonoid family that crosses the blood–brain barrier and activates the TrkB receptor similar to the BDNF. The treatment with 7,8-DHF restores the TBI induced disruption of TrkB signaling, which plays a pivotal action on mitochondrial biogenesis through metabolic activators such as PGC-1α. PGC-1α improves mitochondrial function by activating mitochondrial DNA (mtDNA) transcription, and mitochondrial proliferation through mitochondrial transcription factor A (TFAM). The mtDNA transcription leads to the synthesis of mitochondrial proteins including cytochrome c oxidase (COII), which is a key player for ATP production by oxidative phosphorylation (OXPHOS) in mitochondria. ATP and NAD are small molecules involved in all energy transactions in cells, and can be sensed by regulatory proteins, such as AMP-activated protein kinase (AMPK) and sirtuin 1 (SIRT1) respectively, which both have the capacity to activate PGC-1α. The alteration in AMPK-SIRT1-PGC-1α signaling pathway plays a critical role to regulate mitochondrial energy system, and is important for maintaining cognitive function and synaptic plasticity via CREB. Regulation of synaptic function by 7,8-DHF can also be mediated by syntaxin-3 and GAP-43. Overall, the diagram illustrates a mechanism by which the interplay between energy management and plasticity regulates neuronal function under homeostatic and injured conditions.
Paper: Flavonoid derivative 7,8-DHF attenuates TBI pathology via TrkB activation. Rahul Agrawal, et al. Biochim Biophys Acta. ;1852(5):862-872. PMC4754355, Fig. 8
Pathway figure: Proposed mechanism by which activation of BDNF receptor TrkB using 7,8-dihydroxyflavone (7,8-DHF), a small-molecule TrkB agonist, improves brain plasticity and mental health following traumatic brain injury (TBI)
